Prl7d1 (MGI:MGI:97619)
GO-CAM causal activity model. Organism: Mus musculus.

Annotated activities:
- Prl7d1 has cytokine activity; occurs in blood vessel endothelial cell [direct assay: PMID 7527157]
- Prl7d1 has hormone activity; occurs in blood vessel endothelial cell [direct assay: PMID 7527157]
- Prl7d1 acts causally upstream of or within placenta blood vessel development [mutant phenotype: PMID 31012985]
- Prl7d1 acts causally upstream of or within negative regulation of blood vessel endothelial cell migration [direct assay: PMID 7527157]
- Prl7d1 acts causally upstream of or within placenta development [mutant phenotype: PMID 31012985]
- Prl7d1 acts causally upstream of or within negative regulation of angiogenesis [direct assay: PMID 7527157]
Other statements:
- Prl7d1 (located in extracellular region (part of placenta)) [direct assay: PMID 7720652]
- Prl7d1 (located in extracellular region (part of plasma)) [direct assay: PMID 3047555]
- Prl7d1 (located in extracellular region) [direct assay: PMID 7527157]